hoxc9a (ZFIN:ZDB-GENE-000328-5)
GO-CAM causal activity model. Organism: Danio rerio.

Annotated activities:
- hoxc9a acts causally upstream of or within negative regulation of vasculogenesis [PMID 21493894]
- hoxc9a acts causally upstream of or within positive regulation of lymphangiogenesis [PMID 23484014]